Category: Mediastinal (Thymic) Large B-Cell Lymphoma
Organism: Homo sapiens
Source: DisGeNet, disease

Members (2):
BCL6, XPO1